HOG1 regulon
Saccharomyces cerevisiae S288c, YEASTRACT+

Systematic name: YLR113W
Product: mitogen-activated protein kinase HOG1
Targets: 316 genes: 1 with DNA binding evidence, 316 with expression evidence, 1 with both
Sign: positive means that the factor raises the gene's expression

ChIP (direct evidence; Kahana-Edwin 2013, PMID 24236068). Strain S288c. Condition: mid-log phase - minimal medium. Genes bound (1):
IME1

Microarray analysis - WT vs TF Deletion (indirect evidence; Reimand 2010, PMID 20385592). Strain BY4741; S288C; R1158. Condition: Standard YPD conditions Dataset ewxtracted from The Longhorn Array Database (LAD). Transcription factor gene deletion. Genes negatively regulated (31):
PHO5, AGP1, PHM6, MFA1, AGA2, YGR067C, CAF130, SPL2, YHR214W, YHR214W-A, AIM23, BNA1, ASP3-1, ZDS2, YAP1, SPO20, MSS1, ARG80, PRM1, AGA1, YNR071C, RRI2, NDJ1, ATG34, YOR024W,
SFG1, ISM1, IRC15, YAR064W, YAR068W, NET1

Microarray analysis - WT vs TF Deletion (indirect evidence; Bai 2015, PMID 25904326). Strain BY4741. Condition: Expression levels 90 min after removal of methionine. Grown in YNB medium, or yeast/peptone/dextrose (YPD) medium. Genes negatively regulated (26):
LYS2, CTP1, HIS4, CIT2, SRD1, SHU2, ATO3, MIG3, DSE1, YGR035C, PEX21, DUR3, DSE2, LYS12, DAL1, CPA2, ERG3, CIS1, CAR2, YLR460C, FRE7, NDJ1, GPD2, SFG1, DIP5,
PDH1

lacZ - wt vs TF mutant (indirect evidence; Martins 2018, PMID 29032057). Strain BY4741. Condition: exponential phase. Genes negatively regulated (1):
AFT1

Microarray analysis - WT vs TF Deletion (indirect evidence; Reimand 2010, PMID 20385592). Strain BY4741; S288C; R1158. Condition: Standard YPD conditions Dataset ewxtracted from The Longhorn Array Database (LAD). Transcription factor gene deletion. Genes positively regulated (181):
FES1, TPS1, OPY1, CKS1, GPX2, HIS7, TRM8, PCL2, ARP2, YDL023C, GPD1, YDL012C, IPT1, SED1, GRX3, HMO1, UME6, YPR1, PRB1, RAD23, TIR1, SMB1, EDC2, GPP2, MYG1,
EMP47, RPN11, YFR006W, ERJ5, DUG1, ANK1, SDT1, CUP2, ARI1, TAF6, USE1, OCH1, PNC1, SCL1, NMA2, MCY1, TIM21, YGR137W, RTS3, CLC1, CRH1, SKI6, YGR219W, MRPL9, PUP2,
HUA1, CWC22, PAU12, AIM17, YLF2, NEM1, SLT2, INM1, GRE3, CDC12, ERP5, YCK1, ARO9, CRP1, RTT107, RPN10, RPS4B, VPR1, SEC28, GPP1, AGE2, GVP36, TIM44, DSN1, ERG20,
CIS3, FBP26, TIF2, IME1, BAT2, ADD66, NNR2, MCR1, DBR1, MRP8, CWP2, CWP1, YKR012C, PRY2, PTR2, POM33, SED5, SHM2, EMP70, ICT1, HOG1, SRN2, TOS4, NCW2, NMT1,
RCK2, YLR269C, DCS1, EXG1, NMA1, RPN13, YML131W, ERO1, TUB3, DAK1, PPZ1, CCS1, LAF1, HFD1, ADE17, SIP5, TIF34, DDR48, YMR173W-A, SSO2, GAS3, GUA1, ORA1, FAA4, SCS7,
TDA1, YMR294W-A, GSR1, SCW10, GAS1, PRE5, ZIM17, TOS6, RFC3, PCL1, PDR17, RHO5, YNL109W, YNL108C, YAF9, MIC27, OCA2, POR1, LAP2, SIS1, SOL1, ARC35, DBP6, PAU20, GRE2,
YOL150C, SMF1, PRE6, TIR4, TIR2, VHS3, CDC21, PTC5, VPS17, MTR10, BFR1, FAA1, SVS1, SSU1, GLR1, RLM1, GCR1, HTC1, RGL1, TIM50, SUR1, SWI1, BET2, MLC2, YAR075W,
SHP1, SEC17, NRG2, YBR071W, GYP6, CSH1

Microarray analysis - WT vs TF Deletion (indirect evidence; Bai 2015, PMID 25904326). Strain BY4741. Condition: Expression levels 90 min after removal of methionine. Grown in YNB medium, or yeast/peptone/dextrose (YPD) medium. Genes positively regulated (105):
KTA1, POF1, HBN1, SSK22, PRR2, YCX1, SFA1, YDL023C, GPD1, PST1, SED1, AFR1, YPR1, FIT1, STL1, PCM1, GPP2, PTP3, SPI1, DDI3, HSP12, ARI1, NQM1, FMP48, CTT1,
THI4, GPC1, TRS65, CRH1, MPC3, MGA1, YHR022C, SLT2, YHR033W, FSH1, RTC3, HXT1, GRE3, CRG1, YIL108W, PFK26, GPP1, ATG45, YKE4, NRE1, YPS6, PAU15, FMP33, FBP26, YJL132W,
PRM10, YJL107C, CHS6, PIR3, YKL162C-A, KDX1, YKL102C, CWP1, SRL3, NFG1, YPS3, EXG1, YML131W, DAK1, AVO2, YMR103C, YPK2, SHH3, NCW1, ALD3, DDR48, YMR173W-A, ORA1, DFG5, SNO4,
DDI2, MSB3, CHS1, RHO5, SOL1, YNR065C, YNR066C, GRE2, YOL150C, SMF1, WSC3, TIR2, CIN5, VHS3, RGS2, BAG7, PNS1, PTP2, PUT4, HSP33, ERR1, ERR2, HSP32, GDE1, YPL088W,
HAL1, FLC2, PRX1, CSH1, YER053C-A
